RANGAP1
Organism: Homo sapiens
Identifier: P46060
Protein name: Ran GTPase-activating protein 1

Regulation collected from pathway and interaction resources:
- UBE2I (SUMO-conjugating enzyme UBC9) activates RANGAP1 [BioGRID, DIP, HINT, HPRD, IntAct, Lit-BM-17, SPIKE, Wang; PMID 16194093, 16820290, 18706886, 20501649, 20719936, 9497385, 16732283, 11853669, 12924945, 14578449, 15931224, 17036045, 17353931, 18538659, 18691969, 21098080, 21139563, 22194619, 23395904, 25412743, 26496610, 26524494, 29773808, 31575873, 32780723, 33961781, 19549727, 21988832, 16713569]
- RANBP2 (E3 SUMO-protein ligase RanBP2) activates RANGAP1 [Cui2007, HINT, HPRD, IntAct, LMPID, Lit-BM-17, SPIKE, Wang; PMID 11854305, 12192048, 16204249, 21518904, 22194619, 22464730, 35271311, 9019411, 15388847, 15931224, 16524884, 11709548, 19526197]
- CDK1 (Cyclin-dependent kinase 1) activates RANGAP1 [NetworKIN, PhosphoSite, RLIMS-P, SIGNOR, iPTMnet, phosphoELM; PMID 15037602, 17570479]
- CDK2 (Cyclin-dependent kinase 2) acts on RANGAP1 [NetworKIN, dbPTM; PMID 17570479, 15037602]
- CSNK2A1 (Casein kinase II subunit alpha) activates RANGAP1 [HPRD, HPRD-phos, PhosphoPoint, PhosphoSite, SIGNOR, iPTMnet, phosphoELM; PMID 16428860, 18669648]
- CCNB1+CDK1 complex activates RANGAP1 [SIGNOR; PMID 15037602]
- MYC (Myc proto-oncogene protein) activates RANGAP1 [SPIKE; PMID 17093053]
- AR (Androgen receptor) regulates transcription of RANGAP1 [HTRIdb; PMID 20610535]
- Phosphorylation at Ser358 by CSNK2A1 [HPRD, KEA, PhosphoSite, SIGNOR, phosphoELM; PMID 16428860, 18669648]
- Phosphorylation at Thr409 by CDK1 [KEA, PhosphoSite, RLIMS-P, SIGNOR, phosphoELM; PMID 15037602]; CDK2 [dbPTM; PMID 15037602]; CCNB1 [SIGNOR; PMID 15037602]
- Phosphorylation at Ser428 by CDK1 [KEA, SIGNOR; PMID 17570479, 15037602]; CCNB1 [KEA, SIGNOR; PMID 17570479, 15037602]
- Phosphorylation at Ser442 by CDK1 [SIGNOR; PMID 15037602]; CCNB1 [SIGNOR; PMID 15037602]
- Binding partners, no direction known: IPO8 [HPRD, SPIKE; PMID 9214382, 16713569]; RANBP1 [Cui2007, Wang]; RANGAP1 [HINT, HPRD; PMID 11853669, 8146159]; SENP1 [BioGRID, HINT, Lit-BM-17; PMID 21930380, 25027693, 27344494, 27449295, 16553580, 17099698, 25412743]; SUMO1 [DIP, HINT, HPRD, InnateDB, IntAct, SPIKE, Wang; PMID 16732283, 20414307, 12924945, 15931224, 16194093, 16820290, 17000644, 17036045, 17099698, 17099700, 18093978, 19246003, 20501649, 22194619, 23395904, 34795231, 9497385, 10961991, 15576338, 16428860, 9019411, 9442102, 16189514]; SUMO2 [HINT, HPRD, SPIKE; PMID 17099698, 17099700, 22194619, 26524494, 32786267, 34795231, 16620772, 9556629, 16189514]

Intercellular roles and location: intracellular